Dcp1a (decapping mRNA 1A)
Mus musculus, PhosphoSitePlus regulatory sites

Protein type: EC 3.-.-.-; Hydrolase; RNA processing; Transcription, coactivator/corepressor
UniProt: Q91YD3

Modified sites with a known effect (2):
- S335 phosphorylation: PSYTLPLsPVLSPTL | function: molecular association, regulation | protein binding: DCP2 (induced) | PMID 23637887
- S339 phosphorylation: LPLSPVLsPTLPAEA | function: molecular association, regulation | protein binding: DCP2 (induced) | PMID 23637887
